2-Propanol (cpd01269) in ModelSEED biochemistry

formula C3H8O, charge 0, mass 60.0; SMILES CC(C)O; InChIKey KFZMGEQAYNKOFK-UHFFFAOYSA-N

Synonyms: 1-methylethanol; 1-methylethyl alcohol; 2-hydroxypropane; ISOPROPYL ALCOHOL; Isopropanol; Isopropyl alcohol; Isopropylalkohol; Propan-2-ol

KEGG C01845; MetaCyc ISO-PROPANOL; ChEBI 17824; BiGG 2ppoh

Formed in:
- NADPH + H+ + Acetone <=> NADP + 2-Propanol (rxn01130, EC 1.1.1.80)
- NADH + O2 + H+ + Propane => H2O + NAD + 2-Propanol (rxn40441, EC 1.14.13.227)
Consumed in:
- NAD + 2-Propanol <=> NADH + H+ + Acetone (rxn40442, EC 1.1.1.M22)
- NADPH + O2 + H+ + 2-Propanol => H2O + NADP + 1,2-Propanediol (rxn44042)
- 2-Propanol + 2 Fe(III)-[cytochrome c] <=> 2 H+ + Acetone + 2 Fe(II)-[cytochrome c] (rxn55212)